Type: protein
Organism: Homo sapiens

Curated causal relations that act on it:
1. CEP135 (Centrosomal protein of 135 kDa) up-regulates the activity of [this protein] by binding.
  Evidence (PMID 23511974; Homo sapiens): In this study, we demonstrate that the human microcephaly protein, CEP135, directly interacts with hSAS-6 via its carboxyl-terminus and with MTs via its amino-terminus. Unexpectedly, CEP135 also interacts with another microcephaly protein CPAP via its amino terminal domain. Depletion of CEP135 not only perturbed the centriolar localization of CPAP, but also blocked CPAP-induced centriole elongation. We propose that CEP135 may serve as a linker protein that directly connects the central hub protein, hSAS-6, to the outer MTs, and suggest that this interaction stabilizes the proper cartwheel structure for further CPAP-mediated centriole elongation.
2. NUP62 (Nuclear pore glycoprotein p62) up-regulates the activity of [this protein] by binding.
  Evidence (PMID 24107630; Homo sapiens, HeLa cell): Furthermore, we found interactions and co-localization with γ-tubulin and SAS-6. Our results also point to a potential role of Nup62 in targeting gamma-tubulin and SAS-6 to the centrioles.
3. FBXW5 (F-box/WD repeat-containing protein 5) destabilizes [this protein] by ubiquitination.
  Evidence (PMID 21725316): We identify the centriolar protein HsSAS-6 (refs 4,5) as a critical substrate of the SCF-FBXW5 complex. FBXW5 binds HsSAS-6 and promotes its ubiquitylation in vivo.  expression of the wild-type form of FBXW5 accelerated the degradation of HsSAS-6 to a half-life of less than two hours

Regulated entity: SASS6
Identifier: Q6UVJ0
Protein name: Spindle assembly abnormal protein 6 homolog